Alkaline ceramidase 1 (ACER1, UniProt Q8TDN7)

Organism: Homo sapiens
EC: 3.5.1.23

Function:
Hydrolyzes the sphingolipid ceramide into sphingosine and free fatty acid at an optimal pH of 8.0. Has a highly restricted substrate specificity for the natural stereoisomer of ceramide with D-erythro-sphingosine but not D-ribo-phytosphingosine or D-erythro-dihydrosphingosine as a backbone. May have a role in regulating the levels of bioactive lipids ceramide and sphingosine 1-phosphate, as well as complex sphingolipids (By similarity).

Reactions catalysed:
Ceramide (d18:1/18:0) + Water => Sphinganine
Ceramide (d18:1/18:0) + Water => Sphingosine